UMP biosynthesis via de novo pathway in Methanococcoides burtonii (strain DSM 6242 / NBRC 107633 / OCM 468 / ACE-M)

Class: Pyrimidine metabolism

Sub-pathway: (S)-dihydroorotate from bicarbonate
Step 2 of 3: Aspartate carbamoyltransferase catalytic subunit, gene pyrB (Mbur_0065), UniProt Q12ZP0, EC 2.1.3.2
  carbamoyl phosphate + L-aspartate = N-carbamoyl-L-aspartate + phosphate + H(+) [RHEA:20013]
  Evidence for the pathway: by sequence model

Sub-pathway: orotate from (S)-dihydroorotate (NAD(+) route)
Step 1 of 1: Probable dihydroorotate dehydrogenase B (NAD(+)), electron transfer subunit, gene pyrK (Mbur_1224), UniProt Q12WN0
  Cofactors: [2Fe-2S] cluster, FAD
  Function: Responsible for channeling the electrons from the oxidation of dihydroorotate from the FMN redox center in the PyrD type B subunit to the ultimate electron acceptor NAD(+).
  Evidence for the pathway: by sequence model

Sub-pathway: UMP from orotate
Step 2 of 2: Orotidine 5'-phosphate decarboxylase, gene pyrF (Mbur_1000), UniProt Q12X87, EC 4.1.1.23
  orotidine 5'-phosphate + H(+) = UMP + CO2 [RHEA:11596]
  Function: Catalyzes the decarboxylation of orotidine 5'-monophosphate (OMP) to uridine 5'-monophosphate (UMP).
  Evidence for the pathway: by sequence model
